EC 1.2.7.12: formylmethanofuran dehydrogenase (BRENDA) (part 1 of 2)
Synonyms: CHO-methanofuran dehydrogenase, CHO-MFR dehydrogenase, Dehydrogenase, formylmethanofuran, Fmd, FmdE, formyl-methanofuran dehydrogenase, formyl-MFR dehydrogenase, Fwd, FWD1, FWD2, FwdA-DFGH/FwdAFmdBCE, molybdenum-type formylmethanofuran dehydrogenase, PF02663, tungsten-dependent formylmethanofuran dehydrogenase, tungsten-type formylmethanofuran dehydrogenase
BRENDA pathways: methanogenesis from CO2
KEGG pathways: Methane metabolism; Microbial metabolism in diverse environments
MetaCyc pathways: methanogenesis from H2 and CO2; methoxylated aromatic compound degradation II; methyl-coenzyme M oxidation to CO2; reductive acetyl coenzyme A pathway II (autotrophic methanogens)

Protein:
- Methanosarcina barkeri, Methanothermobacter thermautotrophicus, Methanothermobacter wolfeii, Methanothermobacter thermautotrophicus Marburg / DSM 2133, Archaeoglobus fulgidus, Thermoplasma acidophilum, Methanosarcina acetivorans, Methanothermobacter marburgensis, Methanothermobacter marburgensis S2, Archaeoglobus lithotrophicus, Archaeoglobus lithotrophicus TF-2, Archaeoglobus profundus, Archaeoglobus profundus DSM 5631, Methanothermobacter marburgensis DSM 2133 [Vorholt 1996, Bertram 1994a, Bertram 1994b, Karrasch 1990a, Karrasch 1989, Breitung 1990, Börner 1991, Hochheimer 1998, Bertram 1994c, Schmitz 1991, Karrasch 1990b, Vorholt 1997b, de Poorter 2003, Stojanowic 2004, Andreesen 2008, Axelrod 2010, Rohlin 2010, Costa 2010, Vornolt 1995, Kaster 2011, Matschiavelli 2015, Meuer 2002]
- a molybdenum-containing isoenzyme and a tungsten-containing isoenzyme; Methanothermobacter wolfeii, Methanothermobacter thermautotrophicus [Schmitz 1992a, Schmitz 1992b, Hochheimer 1998, Hochheimer 1996]
- chemolithoautotrophic; Ferroglobus placidus [Vorholt 1997c]
- contains two tungsten isoenzymes and probably no molybdenum enzyme; Methanopyrus kandleri [Vorholt 1997a]
- Dhaf_2992 (B8FYU2) (subunit E); Desulfitobacterium hafniense, Desulfitobacterium hafniense DCB-2 [Axelrod 2010]
- SYN_00638 (Q2LQ23) (subunit E); Syntrophus aciditrophicus, Syntrophus aciditrophicus SB [Axelrod 2010]

Reaction and mechanism:
- a formylmethanofuran + H2O + 2 oxidized ferredoxin [iron-sulfur] cluster = CO2 + a methanofuran + 2 reduced ferredoxin [iron-sulfur] cluster + 2 H+ (bioenergetics, reaction is driven by the import of two to four sodium ions); Methanothermobacter thermautotrophicus [de Poorter 2003]
- a formylmethanofuran + H2O + 2 oxidized ferredoxin [iron-sulfur] cluster = CO2 + a methanofuran + 2 reduced ferredoxin [iron-sulfur] cluster + 2 H+ (reaction step catalyzed by enzyme is not energy-driven); Methanosarcina barkeri [Stojanowic 2004]
- a formylmethanofuran + H2O + 2 oxidized ferredoxin [iron-sulfur] cluster = CO2 + a methanofuran + 2 reduced ferredoxin [iron-sulfur] cluster + 2 H+ (the enzyme catalyzes a methanofuran-dependent exchange between CO2 and the formyl group of formylmethanofuran, N-carboxymethanofuran is an intermediate in CO2 reduction to formylmethanofuran); Methanosarcina barkeri [Vorholt 1997b]

Natural substrates and products:
- during growth on medium supplemented with selenium only the isoenzyme with selenocysteine at the active site is transcribed. In selenium-deprived medium two tungsten-containing isoenzymes are transcribed; Methanopyrus kandleri [Vorholt 1997a]
- enzyme is involved in methanogenesis; Methanosarcina barkeri [Vorholt 1996]
- initial step of methanogenesis; Methanothermobacter thermautotrophicus [Bertram 1994a]
- key enzyme in methanogenesis; Methanosarcina barkeri [Karrasch 1989]
- the tungsten-containing isoenzyme is constitutively transcribed, the transcription of the molybdenum operon is induced by molybdate; Methanothermobacter thermautotrophicus [Hochheimer 1998]
- CO2 + methanofuran + reduced acceptor -> formylmethanofuran + H2O + acceptor; Methanosarcina acetivorans [Matschiavelli 2015]
- CO2 + methanofuran + reduced ferredoxin -> formylmethanofuran + H2O + oxidized ferredoxin; Methanothermobacter marburgensis, Methanothermobacter marburgensis S2 [Costa 2010]
- formylmethanofuran + H2O + ferredoxin -> CO2 + methanofuran + reduced ferredoxin; Methanosarcina barkeri [Meuer 2002]
- formylmethanofuran + H2O + oxidized ferredoxin <=> CO2 + methanofuran + reduced ferredoxin; Methanosarcina acetivorans [Rohlin 2010]
- formylmethanofuran + H2O + oxidized ferredoxin [iron-sulfur] cluster -> CO2 + methanofuran + reduced ferredoxin [iron-sulfur] cluster; Methanothermobacter marburgensis, Methanothermobacter marburgensis DSM 2133 [Kaster 2011]
- formylmethanofuran + oxidized acceptor -> ? (formation of formylmethanofuran, which is an intermediate in methanogenesis from CO2); Methanosarcina barkeri [Vorholt 1997b]

Substrates and products:
- no activity with coenzyme F420 as electron acceptor; Methanosarcina barkeri [Karrasch 1989]
- no reduction of metronidazole, methylene blue, FAD or coenzyme F420 with formylmethanofuran; Methanothermobacter thermautotrophicus [Bertram 1994a]
- Formamide + oxidized acceptor -> ? (molybdenum enzyme, 0.1% of the activity relative to formylmethanofuran); Methanosarcina barkeri [Bertram 1994b]
- Formamide + oxidized acceptor -> ? (no activity); Methanosarcina barkeri, Methanosarcina barkeri Fusaro / DSM 804 [Breitung 1990]
- Formate + oxidized acceptor -> ?; Methanothermobacter wolfeii [Schmitz 1992a]
- Formate + oxidized acceptor -> ? (molybdenum enzyme, 1% of the activity relative to formylmethanofuran); Methanosarcina barkeri [Bertram 1994b]
- Formate + oxidized acceptor -> ? (molybdenum enzyme, 3% of the activity relative to formylmethanofuran); Methanothermobacter wolfeii [Bertram 1994b]
- Formate + oxidized acceptor -> ? (no activity); Methanosarcina barkeri, Methanosarcina barkeri Fusaro / DSM 804 [Breitung 1990]
- formylmethanofuran + H2O + oxidized carbamoylviologen <=> CO2 + methanofuran + reduced carbamoylviologen; Methanothermobacter thermautotrophicus [Bertram 1994a]
- formylmethanofuran + H2O + oxidized methyl viologen <=> CO2 + methanofuran + reduced methyl viologen + H+; Archaeoglobus fulgidus [Schmitz 1991]
- formylmethanofuran + oxidized 1,1',2,2'-tetramethylviologen -> CO2 + methanofuran + reduced 1,1',2,2'-tetramethylviologen; Methanosarcina barkeri, Methanothermobacter thermautotrophicus, Methanothermobacter thermautotrophicus Marburg / DSM 2133 [Bertram 1994b, Börner 1991]
- formylmethanofuran + oxidized 1,1',2,2'-tetramethylviologen -> CO2 + methanofuran + reduced 1,1',2,2'-tetramethylviologen (molybdenum enzyme is specific for N-formylmethanofuran); Methanothermobacter thermautotrophicus [Bertram 1994b]
- formylmethanofuran + oxidized 1,1',2,2'-tetramethylviologen -> CO2 + methanofuran + reduced 1,1',2,2'-tetramethylviologen (r); Methanothermobacter thermautotrophicus [Bertram 1994a]
- formylmethanofuran + oxidized 1,1',2,2'-tetramethylviologen -> CO2 + methanofuran + reduced 1,1',2,2'-tetramethylviologen (tungsten enzymes are specific for N-formylmethanofuran); Methanothermobacter thermautotrophicus, Methanothermobacter wolfeii [Bertram 1994b]
- formylmethanofuran + oxidized benzylviologen + H2O -> methanofuran + reduced benzylviologen + CO2; Methanothermobacter thermautotrophicus [Bertram 1994a, Vorholt 1997b]
- formylmethanofuran + oxidized benzylviologen + H2O -> methanofuran + reduced benzylviologen + CO2 (r); Methanosarcina barkeri [Vorholt 1997b]
- formylmethanofuran + oxidized carbamoylmethylviologen + H2O -> methanofuran + reduced carbamoylmethylviologen + CO2; Methanothermobacter thermautotrophicus [Bertram 1994a]
- formylmethanofuran + oxidized methylviologen + H2O -> methanofuran + reduced methylviologen + CO2; Methanothermobacter thermautotrophicus, Methanothermobacter wolfeii, Methanosarcina barkeri, Methanothermobacter thermautotrophicus Marburg / DSM 2133 [Bertram 1994a, Schmitz 1992a, Karrasch 1990a, Schmitz 1992b, Börner 1991, Bertram 1994c]
- N-Furfurylformamide + oxidized acceptor -> ?; Methanosarcina barkeri, Methanothermobacter thermautotrophicus, Methanothermobacter wolfeii, Methanosarcina barkeri Fusaro / DSM 804 [Vorholt 1996, Bertram 1994b, Schmitz 1992a, Breitung 1990, Schmitz 1992b]
- N-Furfurylformamide + oxidized acceptor -> ? (molybdenum enzyme, 1% of the activity relative to formylmethanofuran); Methanothermobacter wolfeii [Bertram 1994b]
- N-Furfurylformamide + oxidized acceptor -> ? (molybdenum enzyme, 11% of the activity relative to formylmethanofuran); Methanosarcina barkeri [Bertram 1994b]
- N-Methylformamide + oxidized acceptor -> ? (molybdenum enzyme, 0.2% of the activity relative to formylmethanofuran); Methanosarcina barkeri [Bertram 1994b]
- N-Methylformamide + oxidized acceptor -> ? (no activity); Methanosarcina barkeri, Methanosarcina barkeri Fusaro / DSM 804 [Breitung 1990]

Cofactors:
- pterin (contains 0.5-0.7 mol of a pterin cofactor of MW 800000 per mol of enzyme, contains di(carboxamidomethyl)-derivatives of molybdopterin guanine dinucleotide, of molybdopterin adenine dinucleotide and of molybdopterin hypoxanthine dinucleotide in the ratio 1.0:1.0:0.1); Methanothermobacter thermautotrophicus [Börner 1991]
- pterin (contains 0.6-0.9 mol of pterin per mol of 22000 MW enzyme); Methanosarcina barkeri [Karrasch 1990a]
- pterin (contains molybdopterin guanine dinucleotide as pterin cofactor); Methanothermobacter thermautotrophicus [Bertram 1994c]
- pterin contains a molybdopterin guanine dinucleotide cofactor; Methanosarcina barkeri [Karrasch 1990b]

Metals and ions:
- Iron (contains 28 mol of non-heme iron and acid labile sulfur per mol of 220000 MW enzyme); Methanosarcina barkeri [Karrasch 1990a]
- Iron (contains 4 mol of non-heme iron and 4 mol of acid-labile sulfur per mol of enzyme); Methanothermobacter thermautotrophicus [Börner 1991]
- Iron (contains 8 mol of non-heme iron and 8 mol of acid-labile sulfur per mol of enzyme); Methanothermobacter thermautotrophicus [Bertram 1994c]
- Iron (contains approximately 30 mol non-heme iron per mol and 30 mol acid-labile sulfur per mol. Subunit F contains 4 tandemly repeated bacterial-ferredoxin-like domains and is predicted to be a polyferredoxin that contains 32 iron atoms in eight [4Fe-4S] clusters); Methanosarcina barkeri [Vorholt 1996]
- Iron (the molybdenum isoenzyme contains 6.6 mol non-heme iron per mol of the 146000 MW protein); Methanothermobacter wolfeii [Schmitz 1992a]
- K2HPO4 (stimulates); Archaeoglobus fulgidus [Schmitz 1991]
- Molybdenum; Methanothermobacter wolfeii [Hochheimer 1998]
- Molybdenum (a molybdenum-containing isoenzyme and a tungsten-containing isoenzyme); Methanothermobacter thermautotrophicus [Hochheimer 1998, Hochheimer 1996]
- Molybdenum (contains 0.3-0.6 mol of molybdenum per mol of enzyme); Methanothermobacter thermautotrophicus [Börner 1991]
- Molybdenum (contains 0.5-0.8 mol of molybdenum per mol of 220000 MW enzyme); Methanosarcina barkeri [Karrasch 1990a]
- Molybdenum (contains 0.6-0.8 mol of molybdenum per mol of 200000 MW enzyme); Methanosarcina barkeri [Karrasch 1989]
- Molybdenum (enzyme exists as a molybdenum containing isoenzyme and as a tungsten containing isoenzyme); Methanothermobacter wolfeii [Schmitz 1992a, Schmitz 1992b]
- Molybdenum (enzyme exists as molybdenum iron-sulfur protein or as tungsten iron-sulfur protein); Methanosarcina barkeri, Methanothermobacter thermautotrophicus, Methanothermobacter wolfeii [Vorholt 1996, Bertram 1994b, Schmitz 1992a, Karrasch 1990a]
- Molybdenum (molybdenum isoenzyme contains approximately 0.23 mol molybdenum and 0.46 mol molybdopterin guanine dinucleotide per mol of the 146000 MW protein); Methanothermobacter wolfeii [Schmitz 1992a]
- Molybdenum (molybdoenzyme); Methanothermobacter thermautotrophicus [Karrasch 1989]
- Molybdenum (the molybdenum enzyme also contains tungsten when the archaeon is grown on molybdenum-deprived medium supplemented with tungstate. The tungsten-substituted molybdenum enzyme is catalytically active); Methanothermobacter wolfeii [Schmitz 1992b]
- Ni2+ (contains nickel); Desulfitobacterium hafniense [Axelrod 2010]
- Tungsten (Fwd is a tungsten-containing enzyme); Methanothermobacter marburgensis [Costa 2010]
- Tungsten (a molybdenum-containing isoenzyme and a tungsten-containing isoenzyme); Methanothermobacter thermautotrophicus [Hochheimer 1998, Hochheimer 1996]
- Tungsten (contains two tungsten-containing isoenzymes: one isoenzyme with selenocysteine at the active site and the other with Cys at the active site); Methanopyrus kandleri [Vorholt 1997a]
- Tungsten (enzyme exists as a molybdenum-containing isoenzyme and a tungsten-containing isoenzyme); Methanothermobacter wolfeii, Methanothermobacter thermautotrophicus [Schmitz 1992b, Börner 1991, Hochheimer 1998, Hochheimer 1996]
- Tungsten (enzyme exists as molybdenum iron-sulfur protein or as tungsten iron-sulfur protein); Methanothermobacter thermautotrophicus, Methanothermobacter wolfeii [Bertram 1994b, Schmitz 1992a]
- Tungsten (the enzyme contains tungsten); Methanosarcina acetivorans [Matschiavelli 2015]
- Tungsten (the molybdenum enzyme also contains tungsten when the archaeon is grown on molybdenum-deprived medium supplemented with tungstate. The tungsten-substituted molybdenum enzyme is catalytically active); Methanothermobacter wolfeii [Schmitz 1992b]
- Tungsten (tungsten-containing isoenzyme: contains 0.4 mol of tungsten per mol of enzyme); Methanothermobacter thermautotrophicus [Bertram 1994c]
- Tungsten activates; Methanothermobacter wolfeii [Andreesen 2008]
- Zn2+ (contains zinc); Thermoplasma acidophilum, Desulfitobacterium hafniense, Syntrophus aciditrophicus [Axelrod 2010]

Inhibitors (-):
- CN- (molybdenum-containing enzymes are inactivated, tungsten-containing isoenzymes are not inactivated); Methanosarcina barkeri, Methanothermobacter thermautotrophicus, Methanothermobacter wolfeii [Bertram 1994b]
- CN- (molybdenum-containing isoenzyme); Methanothermobacter wolfeii [Schmitz 1992a]

KM:
- 0.008 mM for oxidized carbamoylviologen; Methanothermobacter thermautotrophicus [Bertram 1994a]
- 0.013 mM for N-formylmethanofuran (formylmethanofuran, tungsten-substituted molybdenum enzyme and non-substituted molybdenum enzyme); Methanothermobacter wolfeii [Schmitz 1992b]
- 0.013 mM for N-formylmethanofuran (molybdenum enzyme); Methanothermobacter wolfeii [Bertram 1994b, Schmitz 1992a]
- 0.015 mM for oxidized benzylviologen; Methanothermobacter thermautotrophicus [Bertram 1994a]
- 0.02 mM for N-formylmethanofuran; Methanothermobacter thermautotrophicus [Bertram 1994b]
- 0.02 mM for N-formylmethanofuran (formylmethanofuran); Methanothermobacter thermautotrophicus [Breitung 1990]
- 0.02 mM for N-formylmethanofuran (molybdenum enzyme); Methanosarcina barkeri [Bertram 1994b, Karrasch 1990a]
- 0.02 mM for N-formylmethanofuran (value below, methylviologen, molybdenum enzyme); Methanosarcina barkeri [Karrasch 1990a]
- 0.03 mM for N-formylmethanofuran; Methanothermobacter thermautotrophicus, Methanothermobacter wolfeii [Bertram 1994a, Bertram 1994b, Breitung 1990, Börner 1991, Bertram 1994c]
- 0.03 mM for N-formylmethanofuran (methylviologen, tungsten-substituted molybdenum enzyme); Methanothermobacter wolfeii [Schmitz 1992b]
- 0.035 mM for formate; Methanothermobacter wolfeii [Schmitz 1992a]
- 0.035 mM for formate (molybdenum enzyme); Methanothermobacter wolfeii [Bertram 1994b]
- 0.037 mM for methylviologen (methylviologen, tungsten-substituted molybdenum enzyme and non-substituted molybdenum enzyme); Methanothermobacter wolfeii [Schmitz 1992b]
- 0.037 mM for methylviologen (molybdenum enzyme); Methanothermobacter wolfeii [Schmitz 1992a]
- 0.04 mM for oxidized methylviologen; Methanothermobacter thermautotrophicus [Bertram 1994a]
- 0.053 mM for N-Furfurylformamide (molybdenum enzyme); Methanothermobacter wolfeii [Bertram 1994b, Schmitz 1992a]
- 0.06 mM for formylmethanofuran; Methanothermobacter thermautotrophicus [Breitung 1990]
- 0.066 mM for formylmethanofuran (in presence of 0.5 M KH2PO4); Archaeoglobus fulgidus [Schmitz 1991]
- 0.1 mM for formylmethanofuran (in presence of 2 M KH2PO4); Archaeoglobus fulgidus [Schmitz 1991]
- 0.1 mM for methanofuran; Methanothermobacter thermautotrophicus [Bertram 1994a]
- 0.1 mM for methanofuran (methylviologen); Methanothermobacter thermautotrophicus [Börner 1991]
- 0.125 mM for oxidized 1,1',2,2'-tetramethylviologen; Methanothermobacter thermautotrophicus [Bertram 1994a]
- 0.2 mM for N-Furfurylformamide (furfurylformamide); Methanosarcina barkeri [Breitung 1990]
- 0.2 mM for N-Furfurylformamide (molybdenum enzyme); Methanosarcina barkeri [Vorholt 1996]
- 0.4 mM for reduced 1,1',2,2'-tetramethylviologen; Methanothermobacter thermautotrophicus [Bertram 1994a]
- 0.8 mM for methylviologen; Methanothermobacter thermautotrophicus [Bertram 1994c]
- 1.25 mM for N-Furfurylformamide (tungsten-substituted molybdenum enzyme); Methanothermobacter wolfeii [Schmitz 1992b]
- 1.7 mM for formate (molybdenum enzyme); Methanosarcina barkeri [Bertram 1994b]
- 3 mM for Formamide (molybdenum enzyme); Methanosarcina barkeri [Bertram 1994b]
- 5 mM for methylformamide (molybdenum enzyme); Methanosarcina barkeri [Bertram 1994b]
- 53 mM for N-Furfurylformamide (non-substituted molybdenum enzyme); Methanothermobacter wolfeii [Schmitz 1992b]
- 70 mM for N-Furfurylformamide; Methanothermobacter thermautotrophicus [Breitung 1990]

kcat:
- 640 s-1 for formylmethanofuran; Methanosarcina barkeri [Karrasch 1990a]

Specific activity:
- 0.01 µmol/min/mg (pH 7.5, 65°C, cell extract); Archaeoglobus lithotrophicus [Vornolt 1995]
- 0.2 µmol/min/mg (pH 7.5, 65°C); Ferroglobus placidus [Vorholt 1997c]
- 0.43 µmol/min/mg (pH 7.5, 65°C, cell extract); Archaeoglobus profundus [Vornolt 1995]
- 0.7 µmol/min/mg (pH 7.5, 65°C, cell extract); Archaeoglobus fulgidus [Vornolt 1995]
- 15 µmol/min/mg; Archaeoglobus fulgidus [Schmitz 1991]
- 27.3 µmol/min/mg; Methanothermobacter wolfeii [Schmitz 1992a]
- 34 µmol/min/mg; Methanosarcina barkeri [Karrasch 1989]

Function:
- physiological function (isoform Fwd1 is important but not indispensable for CO-dependent growth of Methanosarcina acetivorans); Methanosarcina acetivorans [Matschiavelli 2015]
- physiological function (the enzyme is involved in autotrophic CO2 fixation, carbon monoxide dehydrogenase pathway); Archaeoglobus fulgidus, Archaeoglobus lithotrophicus, Archaeoglobus profundus, Ferroglobus placidus [Vornolt 1995, Vorholt 1997c]

Expression:
- up-regulated (the molybdenum-type formylmethanofuran dehydrogenase operon reporter genes fmdE1 and fmdA1 are expressed at 14fold higher levels during methanol growth conditions relative to acetate growth. Genes fmdF2, fmdA2, and fmdB2 are expressed about 2fold higher during these conditions, but the maximal level of expression is less than 5% of that seen for the fmdE1 and fmdA1 genes. The tungsten-type formylmethanofuran dehydrogenase genes fwdB1 and fwdA1 are also expressed 15fold higher levels during methanol growth relative to acetate); Methanosarcina acetivorans [Rohlin 2010]

Localisation:
- membrane; Methanosarcina barkeri [Meuer 2002]

Source tissue:
- culture condition:H2/sulfate-grown cell; Archaeoglobus fulgidus, Archaeoglobus lithotrophicus, Archaeoglobus profundus [Vornolt 1995]

Subunits:
- 3 different polypeptides are detected by SDS-PAGE: MW 60000, MW 45000 and MW 38000; Methanothermobacter thermautotrophicus [Börner 1991]
- 6 different polypeptides are detected by SDS-PAGE: MW 64000, MW 52000, MW 43000, MW 32000, MW 28000 and MW 14000; Archaeoglobus fulgidus [Schmitz 1991]
- 6 different types of subunits, x * 65100, subunit FmdA, + x * 31600, subunit FmdC, + x * 22800, subunit FmdE, + x * 14000, subunit FmdD, + x * ? + x * ?, calculation from nucleotide sequence; Methanosarcina barkeri [Vorholt 1996]
- x * 65000 + x * 50000 + x * 37000 + x * 34000 + x * 29000 + x * 17000, SDS-PAGE; Methanosarcina barkeri [Karrasch 1990a]
- hexamer (or trimer, 1 or 2 * 64000 + 1 or 2 * 51000 + 1 or 2 * 31000, SDs-PAGE); Methanothermobacter wolfeii [Schmitz 1992a]
- tetramer (1 * 65000 + 1 * 53000 + 1 * 31000 + 1 * 15000, SDS-PAGE); Methanothermobacter thermautotrophicus [Bertram 1994c]
- trimer (or hexamer, 1 or 2 * 64000 + 1 or 2 * 51000 + 1 or 2 * 31000, SDS-PAGE); Methanothermobacter wolfeii [Schmitz 1992a]

Molecular weight:
- 110000 Da (gel filtration); Methanothermobacter thermautotrophicus [Börner 1991]
- 130000 Da (native PAGE); Methanothermobacter wolfeii [Schmitz 1992a]
- 14000 Da (6 different types of subunits, x * 65100, subunit FmdA, + x * 31600, subunit FmdC, + x * 22800, subunit FmdE, + x * 14000, subunit FmdD, + x * ? + x * ?, calculation from nucleotide sequence); Methanosarcina barkeri [Vorholt 1996]
- 15000 Da (1 * 65000 + 1 * 53000 + 1 * 31000 + 1 * 15000, SDS-PAGE); Methanothermobacter thermautotrophicus [Bertram 1994c]
- 160000 Da (gel filtration); Methanothermobacter thermautotrophicus [Bertram 1994c]
- 17000 Da (x * 65000 + x * 50000 + x * 37000 + x * 34000 + x * 29000 + x * 17000, SDS-PAGE); Methanosarcina barkeri [Karrasch 1990a]
- 17400 Da (calculated from amino acid sequence); Desulfitobacterium hafniense [Axelrod 2010]
- 200000 Da (and MW 400000, native PAGE); Methanosarcina barkeri [Karrasch 1990a]
- 21500 Da (calculated from amino acid sequence); Syntrophus aciditrophicus [Axelrod 2010]
- 22800 Da (6 different types of subunits, x * 65100, subunit FmdA, + x * 31600, subunit FmdC, + x * 22800, subunit FmdE, + x * 14000, subunit FmdD, + x * ? + x * ?, calculation from nucleotide sequence); Methanosarcina barkeri [Vorholt 1996]
- 23100 Da (calculated from amino acid sequence); Thermoplasma acidophilum [Axelrod 2010]
- 260000 Da (gel filtration); Methanothermobacter wolfeii [Schmitz 1992a]
- 29000 Da (x * 65000 + x * 50000 + x * 37000 + x * 34000 + x * 29000 + x * 17000, SDS-PAGE); Methanosarcina barkeri [Karrasch 1990a]
- 31000 Da (1 * 65000 + 1 * 53000 + 1 * 31000 + 1 * 15000, SDS-PAGE); Methanothermobacter thermautotrophicus [Bertram 1994c]
- 31000 Da (or hexamer, 1 or 2 * 64000 + 1 or 2 * 51000 + 1 or 2 * 31000, SDS-PAGE); Methanothermobacter wolfeii [Schmitz 1992a]
- 31000 Da (or trimer, 1 or 2 * 64000 + 1 or 2 * 51000 + 1 or 2 * 31000, SDs-PAGE); Methanothermobacter wolfeii [Schmitz 1992a]
- 31600 Da (6 different types of subunits, x * 65100, subunit FmdA, + x * 31600, subunit FmdC, + x * 22800, subunit FmdE, + x * 14000, subunit FmdD, + x * ? + x * ?, calculation from nucleotide sequence); Methanosarcina barkeri [Vorholt 1996]
- 34000 Da (x * 65000 + x * 50000 + x * 37000 + x * 34000 + x * 29000 + x * 17000, SDS-PAGE); Methanosarcina barkeri [Karrasch 1990a]
- 37000 Da (x * 65000 + x * 50000 + x * 37000 + x * 34000 + x * 29000 + x * 17000, SDS-PAGE); Methanosarcina barkeri [Karrasch 1990a]
- 400000 Da (and MW 200000, native PAGE); Methanosarcina barkeri [Karrasch 1990a]
- 440000 Da (gel filtration); Methanosarcina barkeri [Karrasch 1990a]
- 50000 Da (x * 65000 + x * 50000 + x * 37000 + x * 34000 + x * 29000 + x * 17000, SDS-PAGE); Methanosarcina barkeri [Karrasch 1990a]
- 51000 Da (or hexamer, 1 or 2 * 64000 + 1 or 2 * 51000 + 1 or 2 * 31000, SDS-PAGE); Methanothermobacter wolfeii [Schmitz 1992a]
- 51000 Da (or trimer, 1 or 2 * 64000 + 1 or 2 * 51000 + 1 or 2 * 31000, SDs-PAGE); Methanothermobacter wolfeii [Schmitz 1992a]
- 53000 Da (1 * 65000 + 1 * 53000 + 1 * 31000 + 1 * 15000, SDS-PAGE); Methanothermobacter thermautotrophicus [Bertram 1994c]
- 64000 Da (or hexamer, 1 or 2 * 64000 + 1 or 2 * 51000 + 1 or 2 * 31000, SDS-PAGE); Methanothermobacter wolfeii [Schmitz 1992a]
- 64000 Da (or trimer, 1 or 2 * 64000 + 1 or 2 * 51000 + 1 or 2 * 31000, SDs-PAGE); Methanothermobacter wolfeii [Schmitz 1992a]
- 65000 Da (1 * 65000 + 1 * 53000 + 1 * 31000 + 1 * 15000, SDS-PAGE); Methanothermobacter thermautotrophicus [Bertram 1994c]
- 65000 Da (x * 65000 + x * 50000 + x * 37000 + x * 34000 + x * 29000 + x * 17000, SDS-PAGE); Methanosarcina barkeri [Karrasch 1990a]
- 65100 Da (6 different types of subunits, x * 65100, subunit FmdA, + x * 31600, subunit FmdC, + x * 22800, subunit FmdE, + x * 14000, subunit FmdD, + x * ? + x * ?, calculation from nucleotide sequence); Methanosarcina barkeri [Vorholt 1996]

pH optimum:
- 7.4 (tungsten-substituted molybdenum enzyme); Methanothermobacter wolfeii [Schmitz 1992b]
- 7.5; Methanosarcina barkeri [Karrasch 1990a]
- 7.5 (assay at); Archaeoglobus fulgidus, Archaeoglobus lithotrophicus, Archaeoglobus profundus, Ferroglobus placidus [Vornolt 1995, Vorholt 1997c]
- 7.5 (maximal activity above); Methanothermobacter wolfeii [Schmitz 1992a]
- 7.9 (non-substituted molybdenum enzyme); Methanothermobacter wolfeii [Schmitz 1992b]
- 8; Methanothermobacter thermautotrophicus [Börner 1991, Bertram 1994c]

References:
[Vorholt 1996] Vorholt, J.A.; Vaupel, M.; Thauer, R.K. A polyferredoxin with eight [4Fe-4S] clusters as a subunit of molybdenum formylmethanofuran dehydrogenase from Methanosarcina barkeri (1996), Eur. J. Biochem., 236, 309-317.
[Bertram 1994a] Bertram, P.A.; Thauer, R.K. Thermodynamics of the formylmethanofuran dehydrogenase reaction in Methanobacterium thermoautotrophicum (1994), Eur. J. Biochem., 226, 811-818.
[Bertram 1994b] Bertram, P.A.; Karrasch, M.; Schmitz, R.A.; B๖cher, R.; Albracht, S.P.J.; Thauer, R.K. Formylmethanofuran dehydrogenase from methanogenic archaea. Substrate specificity, EPR properties and reversible inactivation by cyanide of the molybdenum or tungsten iron-sulfur proteins (1994), Eur. J. Biochem., 220, 477-484.
[Schmitz 1992a] Schmitz, R.A.; Albracht, S.P.J.; Thauer, R.K. A molybdenum and a tungsten isoenzyme of formylmethanofuran dehydrogenase in the thermophilic archaeon Methanobacterium wolfei (1992), Eur. J. Biochem., 209, 1013-1018.
[Karrasch 1990a] Karrasch, M.; Börner, G.; Enssle, M.; Thauer, R.K. The molybdoenzyme formylmethanofuran dehydrogenase from Methanosarcina barkeri contains a pterin cofactor (1990), Eur. J. Biochem., 194, 367-372.
[Karrasch 1989] Karrasch, M.; Börner, G.; Enssle, M.; Thauer, R.K. Formylmethanofuran dehydrogenase from methanogenic bacteria, a molybdoenzyme (1989), FEBS Lett., 253, 226-230.
[Breitung 1990] Breitung, J.; B๖rner, G.; Karrasch, M.; Berkessel, A.; Thauer, R.K. N-Furfurylformamide as a pseudo-substrate for formylmethanofuran converting enzymes from methanogenic bacteria (1990), FEBS Lett., 268, 257-260.
[Schmitz 1992b] Schmitz, R.A.; Albracht, S.P.J.; Thauer, R.K. Properties of the tungsten-substituted molybdenum formylmethanofuran dehydrogenase from Methanobacterium wolfei (1992), FEBS Lett., 309, 78-81.
[Börner 1991] Börner, G.; Karrasch, M.; Thauer, R.K. Molybdopterin adenine dinucleotide and molybdopterin hypoxanthine dinucleotide in formylmethanofuran dehydrogenase from Methanobacterium thermoautotrophicum (Marburg) (1991), FEBS Lett., 290, 31-34.
[Hochheimer 1998] Hochheimer, A.; Heddrich, R.; Thauer, R.K. The formylmethanofuran dehydrogenase isoenzymes in Methanobacterium wolfei and Methanobacterium thermoautotrophicum: induction of the molybdenum isoenzyme by molybdate and constitutive synthesis of the tungsten isoenzyme (1998), Arch. Microbiol., 170, 389-393.
[Bertram 1994c] Bertram, P.A.; Schmitz, R.A.; Linder, D.; Thauer, R.K. Tungstate can substitute for molybdate in sustaining growth of Methanobacterium thermoautotrophicum. Identification and characterization of a tungsten isoenzyme of formylmethanofuran dehydrogenase (1994), Arch. Microbiol., 161, 220-228.
[Schmitz 1991] Schmitz, R.A.; Linder, D.; Stetter, K.O.; Thauer, R.K. N5,N10-Methylenetetrahydromethanopterin reductase (coenzyme F420-dependent) and formylmethanofuran dehydrogenase from the hyperthermophile Archaeoglobus fulgidus (1991), Arch. Microbiol., 156, 427-434.
[Vorholt 1997a] Vorholt, J.A. A selenium-dependent and a selenium-independent formylmethanofuran dehydrogenase and their transcriptional regulation in the hyperthermophilic Methanopyrus kandleri (1997), Mol. Microbiol., 23, 1033-1042.
[Karrasch 1990b] Karrasch, M.; B๖rner, G.; Thauer, R.K. The molybdenum cofactor of formylmethanofuran dehydrogenase from Methanosarcina barkeri is a molybdopterin guanine dinucleotide (1990), FEBS Lett., 274, 48-52.
[Vorholt 1997b] Vorholt, J.A.; Thauer, R.K. The active species of 'CO2' utilized by formylmethanofuran dehydrogenase from Methanogenic archaea (1997), Eur. J. Biochem., 248, 919-924.
[Hochheimer 1996] Hochheimer, A.; Linder, D.; Thauer, R.K.; Hedderich, R. The molybdenum formylmethanofuran dehydrogenase operon and the tungsten formylmethanofuran dehydrogenase operon from Methanobacterium thermoautotrophicum. Structures and transcriptional regulation (1996), Eur. J. Biochem., 242, 156-162.
[de Poorter 2003] de Poorter, L.M.; Geerts, W.G.; Theuvenet, A.P.; Keltjens, J.T. Bioenergetics of the formyl-methanofuran dehydrogenase and heterodisulfide reductase reactions in Methanothermobacter thermautotrophicus (2003), Eur. J. Biochem., 270, 66-75.
[Stojanowic 2004] Stojanowic, A.; Hedderich, R. CO2 reduction to the level of formylmethanofuran in Methanosarcina barkeri is non-energy driven when CO is the electron donor (2004), FEMS Microbiol. Lett., 235, 163-167.
[Andreesen 2008] Andreesen, J.R.; Makdessi, K. Tungsten, the surprisingly positively acting heavy metal element for prokaryotes (2008), Ann. N. Y. Acad. Sci., 1125, 215-229.
[Axelrod 2010] Axelrod, H.L.; Das, D.; Abdubek, P.; Astakhova, T.; Bakolitsa, C.; Carlton, D.; Chen, C.; Chiu, H.J.; Clayton, T.; Deller, M.C.; et al Structures of three members of Pfam PF02663 (FmdE) implicated in microbial methanogenesis reveal a conserved alpha+beta core domain and an auxiliary C-terminal treble-clef zinc finger (2010), Acta Crystallogr. Sect. F, 66, 1335-1346.
[Rohlin 2010] Rohlin, L.; Gunsalus, R.P.; BMC Microbiol. 10, 62 (2010) Carbon-dependent control of electron transfer and central carbon pathway genes for methane biosynthesis in the Archaean, Methanosarcina acetivorans strain C2A
[Costa 2010] Costa, K.C.; Wong, P.M.; Wang, T.; Lie, T.J.; Dodsworth, J.A.; Swanson, I.; Burn, J.A.; Hackett, M.; Leigh, J.A. Protein complexing in a methanogen suggests electron bifurcation and electron delivery from formate to heterodisulfide reductase (2010), Proc. Natl. Acad. Sci. USA, 107, 11050-11055.
[Vornolt 1995] Vornolt, J.; Kunow, J.; Stetter, K.; Thauer, R. Enzymes and coenzymes of the carbon monoxide dehydrogenase pathway for autotrophic CO2 fixation in Archaeoglobus lithotrophicus and the lack of carbon monoxide dehydrogenase in the heterotrophic A. profundus (1995), Arch. Microbiol., 163, 112-118.
[Vorholt 1997c] Vorholt, J.A.; Hafenbradl, D.; Stetter, K.O.; Thauer, R.K. Pathways of autotrophic CO2 fixation and of dissimilatory nitrate reduction to N2O in Ferroglobus placidus (1997), Arch. Microbiol., 167, 19-23.
[Kaster 2011] Kaster, A.; Moll, J.; Parey, K.; Thauer, R. Coupling of ferredoxin and heterodisulfide reduction via electron bifurcation in hydrogenotrophic methanogenic archaea (2011), Proc. Natl. Acad. Sci. USA, 108, 2981-2986.
[Matschiavelli 2015] Matschiavelli, N.; Rother, M. Role of a putative tungsten-dependent formylmethanofuran dehydrogenase in Methanosarcina acetivorans (2015), Arch. Microbiol., 197, 379-388.
[Meuer 2002] Meuer, J.; Kuettner, H.C.; Zhang, J.K.; Hedderich, R.; Metcalf, W.W. Genetic analysis of the archaeon Methanosarcina barkeri Fusaro reveals a central role for Ech hydrogenase and ferredoxin in methanogenesis and carbon fixation (2002), Proc. Natl. Acad. Sci. USA, 99, 5632-5637.